One subsystem of OptFlux repository model iCM925, a genome-scale metabolic model of an organism that the file does not name: 42 reactions and 26 genes.

reaction | equation | compartment | EC | gene rule | PMID
Cobinamide adenyltransferase | atp + cbi + h → adocbi + pppi | cytoplasm | 2.5.1.17 | Cbei_1263 | -
ACBIPGT2 | adocbi + gtp → adocbip + gdp + h | cytoplasm | - | Cbei_1264 | -
Adenosyl cobinamide phosphate guanyltransferase | adocbip + gtp + h → agdpcbi + ppi | cytoplasm | 2.7.7.62 | Cbei_1264 | -
Adenosylcobalamin 5'-phosphate synthase | agdpcbi + rdmbzi → adocbl + gmp + h | cytoplasm | 2.7.8.26 | Cbei_1265 | -
Adenosyl cobinamide kinase | adocbi + atp → adocbip + adp + h | cytoplasm | 2.7.1.156 | Cbei_1264 | -
Precorrin-6A reductase | copre6 + h + nadph → codhpre6 + nadp | cytoplasm | 1.3.1.54 | Cbei_1258 | -
CDPC6MT | amet + codhpre6 → ahcys + copre7 | cytoplasm | - | Cbei_2314 or Cbei_2313 | -
Precorrin-4 C11-methyltransferase | amet + copre4 ⇌ ahcys + copre5 + h | cytoplasm | 2.1.1.133 | Cbei_2316 | -
CPC7MT | amet + copre7 → ahcys + co2 + copre8 + h | cytoplasm | - | Cbei_2314 or Cbei_2313 | -
Precorrin-8X methylmutase | copre8 ⇌ cobya | cytoplasm | 5.4.99.60 | Cbei_2311 | -
CYRDAS2 | 2 atp + cobya + 2 gln-L + 2 h2o → 2 adp + co2dam + 2 glu-L + 2 h + 2 pi | cytoplasm | - | Cbei_2310 | -
CDFOR | 2 co2dam + fmnh2 ⇌ 2 co1dam + fmn + 2 h | cytoplasm | - | Cbei_4044 | -
Cob(I)yrinic acid a,c-diamide adenosyltransferase | atp + co1dam + h → adcobdam + pppi | cytoplasm | 2.5.1.17 | Cbei_1263 | -
Adenosylcobyric acid synthase (glutamine-hydrolysing) | adcobdam + 4 atp + 4 gln-L + 4 h2o → adcobhex + 4 adp + 4 glu-L + 4 h + 4 pi | cytoplasm | 6.3.5.10 | Cbei_0942 or Cbei_1272 | -
ACAAPL | adcobhex + amprop + atp → adocbi + adp + 2 h + pi | cytoplasm | - | Cbei_1268 | -
Adenosylcobinamide-phosphate synthase | adcobhex + applp + atp → adocbip + adp + h + pi | cytoplasm | 6.3.1.10 | Cbei_1268 | -
Glutamate-1-semialdehyde aminotransferase | 5aop ⇌ glu1sa | cytoplasm | 5.4.3.8 | Cbei_1288 | -
Glutamyl-tRNA reductase | glutrna + h + nadph → glu1sa + nadp + trnaglu | cytoplasm | 1.2.1.70 | Cbei_1283 | -
PC1MT | amet + pre1 → ahcys + dscl | cytoplasm | - | Cbei_1286 | -
CPC4MT2 | amet + dscl → ahcys + 2 h + prcr3a | cytoplasm | - | Cbei_2315 | -
Sirohydrochlorin cobaltochelatase | cobalt2 + dscl → copre2 + 3 h | cytoplasm | 4.99.1.3 | Cbei_2309 | -
Precorrin-2 C20-methyltransferase | amet + copre2 → ahcys + copre3 + h | cytoplasm | 2.1.1.151 | Cbei_2315 | -
Precorrin-3B C17-methyltransferase | amet + copre3 → ahcys + copre4 | cytoplasm | 2.1.1.131 | Cbei_1257 | -
Sirohydrochlorin dehydrogenase (NAD) | dscl + nad ⇌ h + nadh + scl | cytoplasm | 1.3.1.76 | Cbei_2309 | -
SHCHCC2 | cobalt2 + scl ⇌ coscl + 3 h | cytoplasm | - | Cbei_2309 | -
Sirohydrochlorin ferrochelatase | fe2 + scl → 3 h + sheme | cytoplasm | 4.99.1.4 | Cbei_1284 | -
PC3MT | amet + prcr3b → ahcys + 2 h + prcr4 | cytoplasm | - | Cbei_1257 | -
PC4MT | amet + prcr4 → ahcys + 2 h + prcr5 | cytoplasm | - | Cbei_2316 | -
PRCR5MT | amet + h2o + prcr5 → ac + ahcys + h + prcr6a | cytoplasm | - | Cbei_2315 | -
PC6R | h + nadph + prcr6a → nadp + prcr6y | cytoplasm | - | Cbei_1258 | -
PC6MT | 2 amet + prcr6y → 2 ahcys + co2 + 2 h + prcr8x | cytoplasm | - | Cbei_2314 or Cbei_2313 | -
PC8MM | h + prcr8x → hgbrn | cytoplasm | - | Cbei_2311 | -
HBADS | 2 atp + 2 gln-L + 2 h2o + hgbrn → 2 adp + 2 glu-L + 2 h + hgbam + 2 pi | cytoplasm | - | Cbei_2310 | -
Cobaltochelatase | atp + cobalt2 + h2o + hgbam → adp + co2dam + 3 h + pi | cytoplasm | 6.6.1.2 | Cbei_1265 | -
Porphobilinogen synthase | 2 5aop → h + 2 h2o + ppbng | cytoplasm | 4.2.1.24 | Cbei_1287 | -
Hydroxymethylbilane synthase | h2o + 4 ppbng → hmbil + 4 nh4 | cytoplasm | 2.5.1.61, 4.3.1.8 | Cbei_1285 | -
Uroporphyrinogen-III synthase | hmbil → h2o + uppg3 | cytoplasm | 4.2.1.75 | Cbei_1286 | -
Uroporphyrinogen methyltransferase | 2 amet + uppg3 → 2 ahcys + dscl + h | cytoplasm | 2.1.1.107 | Cbei_1286 | -
Uroporphyrinogen decarboxylase (uroporphyrinogen III) | 4 h + uppg3 → 4 co2 + cpppg3 | cytoplasm | 4.1.1.37 | Cbei_0709 | -
Oxygen Independent coproporphyrinogen-III oxidase | 2 amet + cpppg3 → 2 co2 + 2 dad-5 + 2 met-L + pppg9 | cytoplasm | 1.3.98.3, 1.3.99.22 | Cbei_0827 or Cbei_1543 | -
THRPD | h + thrp → applp + co2 | cytoplasm | - | Cbei_1269 | -
Uroporphyrinogen decarboxylase (uroporphyrinogen I) | 4 h + uppg1 → 4 co2 + cpppg1 | cytoplasm | 4.1.1.37 | Cbei_0709 | -

Subsystem: Porphyrin and chlorophyll metabolism